pyruvate fermentation to hexanol (engineered) in an organism that the file does not name
Subsystem of OptFlux repository model iMF721, a genome-scale metabolic model of an organism that the file does not name. It holds 1 reaction and 6 genes.
The model file names no subsystems; reactions are grouped by the subsystem or pathway that their identifiers have in BiGG, VMH, KEGG or MetaCyc, so a group may be only a fragment of its pathway.

reaction | equation | compartment | EC | gene rule | PMID
acyl-CoA dehydrogenase (hexanoyl-CoA) | NADH + H+ + (2E)-Hexenoyl-CoA => NAD + Hexanoyl-CoA | cytosol | 1.3.99.3 | (PSHAb0374) or (PSHAa0907 and PSHAa1952 and PSHAa2131) or (PSHAa1920) or (PSHAa0885) | -

Genes: PSHAb0374, PSHAa0907, PSHAa1952, PSHAa2131, PSHAa1920, PSHAa0885